(22S)-hydroxy-3-oxo-chol-4-ene-24-oyl-CoA + NAD(+) = 3,22-dioxochol-4-en-24-oyl-CoA + NADH + H(+)
Rhea reaction RHEA:72583

Participants:
- (22S)-hydroxy-3-oxo-chol-4-ene-24-oyl-CoA [3-oxo-chol-4-ene-(22S)-hydroxy-24-oyl-CoA(4−)]: CHEBI:192468; formula C45H66N7O19P3S, charge -4; SMILES C[C@@H]([C@H]1CC[C@H]2[C@@H]3CCC4=CC(=O)CC[C@]4(C)[C@H]3CC[C@]12C)[C@@H](O)CC(=O)SCCNC(=O)CCNC(=O)[C@H](O)C(C)(C)COP(=O)([O-])OP(=O)([O-])OC[C@H]1O[C@@H](n2cnc3c(N)ncnc32)[C@H](O)[C@@H]1OP(=O)([O-])[O-]
- NAD(+) [NAD(1−)]: CHEBI:57540; formula C21H26N7O14P2, charge -1; SMILES NC(=O)c1ccc[n+]([C@@H]2O[C@H](COP(=O)([O-])OP(=O)([O-])OC[C@H]3O[C@@H](n4cnc5c(N)ncnc54)[C@H](O)[C@@H]3O)[C@@H](O)[C@H]2O)c1
- 3,22-dioxochol-4-en-24-oyl-CoA [3,22-dioxochol-4-en-24-oyl-CoA(4−)]: CHEBI:86014; formula C45H64N7O19P3S, charge -4; SMILES C[C@H](C(=O)CC(=O)SCCNC(=O)CCNC(=O)[C@H](O)C(C)(C)COP(=O)([O-])OP(=O)([O-])OC[C@H]1O[C@@H](n2cnc3c(N)ncnc32)[C@H](O)[C@@H]1OP(=O)([O-])[O-])[C@H]1CC[C@H]2[C@@H]3CCC4=CC(=O)CC[C@]4(C)[C@H]3CC[C@]12C
- NADH [NADH(2−)]: CHEBI:57945; formula C21H27N7O14P2, charge -2; SMILES NC(=O)C1=CN([C@@H]2O[C@H](COP(=O)([O-])OP(=O)([O-])OC[C@H]3O[C@@H](n4cnc5c(N)ncnc54)[C@H](O)[C@@H]3O)[C@@H](O)[C@H]2O)C=CC1
- H(+) [hydron]: CHEBI:15378; formula H, charge 1; SMILES [H+]
Reaction SMILES (left to right): [H][C@@]12CCC3=CC(=O)CC[C@]3(C)[C@@]1([H])CC[C@@]1(C)[C@@]2([H])CC[C@]1([H])[C@]([H])(C)[C@@H](O)CC(=O)SCCNC(=O)CCNC(=O)[C@H](O)C(C)(C)COP(=O)([O-])OP(=O)([O-])OC[C@H]1O[C@@H](N2C=NC3=C2N=CN=C3N)[C@H](O)[C@@H]1OP(=O)([O-])[O-].NC(=O)C1=CC=C[N+]([C@@H]2O[C@H](COP(=O)([O-])OP(=O)([O-])OC[C@H]3O[C@@H](N4C=NC5=C4N=CN=C5N)[C@H](O)[C@@H]3O)[C@@H](O)[C@H]2O)=C1>>[H][C@@]12CCC3=CC(=O)CC[C@]3(C)[C@@]1([H])CC[C@@]1(C)[C@@]2([H])CC[C@]1([H])[C@]([H])(C)C(=O)CC(=O)SCCNC(=O)CCNC(=O)[C@H](O)C(C)(C)COP(=O)([O-])OP(=O)([O-])OC[C@H]1O[C@@H](N2C=NC3=C2N=CN=C3N)[C@H](O)[C@@H]1OP(=O)([O-])[O-].NC(=O)C1=CN([C@@H]2O[C@H](COP(=O)([O-])OP(=O)([O-])OC[C@H]3O[C@@H](N4C=NC5=C4N=CN=C5N)[C@H](O)[C@@H]3O)[C@@H](O)[C@H]2O)C=CC1.[H+]
Status: approved, chemically balanced.

Enzymes curated in Swiss-Prot (1 proteins, 1 organisms):
- Mycobacterium tuberculosis (strain ATCC 25618 / H37Rv): chsB1, Hydroxyacyl-CoA dehydrogenase ChsB1 (O53547; physiological direction left-to-right and right-to-left; experimental; PMID:33826843)

Literature: PMID:33826843
